S-adenosyl-L-methionine biosynthesis in Streptococcus pyogenes serotype M6 (strain ATCC BAA-946 / MGAS10394)

Class: Amino-acid biosynthesis

Sub-pathway: S-adenosyl-L-methionine from L-methionine
Step 1 of 1: S-adenosylmethionine synthase, gene metK (M6_Spy1082), UniProt Q5XBJ6, EC 2.5.1.6
  L-methionine + ATP + H2O = S-adenosyl-L-methionine + phosphate + diphosphate [RHEA:21080]
  Cofactors: Mg(2+), K(+)
  Location: Cytoplasm
  Function: Catalyzes the formation of S-adenosylmethionine (AdoMet) from methionine and ATP. The overall synthetic reaction is composed of two sequential steps, AdoMet formation and the subsequent tripolyphosphate hydrolysis which occurs prior to release of AdoMet from the enzyme.
  Evidence for the pathway: by sequence model
